# Targets of YAP5 (part 2 of 2)

Organism: Saccharomyces cerevisiae S288C
Source: Saccharomyces Genome Database

- RRG8 (YPR116W), Rrg8p: microarray RNA expression level, cellular response to iron ion
- TPO3 (YPR156C), spermine transporter: microarray RNA expression level, cellular response to iron ion
- MMS1 (YPR164W), Mms1p: microarray RNA expression level, cellular response to iron ion

Targets with no stated sign (227):
- VPS8 (YAL002W), CORVET complex membrane-binding subunit VPS8: chromatin immunoprecipitation-chip, cellular response to heat
- SWC3 (YAL011W), Swc3p: chromatin immunoprecipitation-chip, cellular response to heat
- PMT2 (YAL023C), dolichyl-phosphate-mannose-protein mannosyltransferase PMT2: chromatin immunoprecipitation-chip, cellular response to heat
- IMD1 (YAR073W), Nonfunctional protein with homology to IMP dehydrogenase; blocked reading frame, located close to the telomere; not expressed at detectable levels; YAR073W and YAR075W comprise a continuous reading frame in most strains of S. cerevisiae; YAR073W/YAR075W together have a paralog, IMD2, that arose from a segmental duplication: chromatin immunoprecipitation-chip, cellular response to heat
- HTA2 (YBL003C), histone H2A: chromatin immunoprecipitation-chip, cellular response to heat
- RPL19B (YBL027W), 60S ribosomal protein eL19 RPL19B: chromatin immunoprecipitation-chip, cellular response to heat
- MRPL16 (YBL038W), mitochondrial 54S ribosomal protein uL16m MRPL16: chromatin immunoprecipitation-chip, cellular response to heat
- TOD6 (YBL054W), Tod6p: chromatin immunoprecipitation-chip, cellular response to heat
- GAL7 (YBR018C), UDP-glucose:hexose-1-phosphate uridylyltransferase: chromatin immunoprecipitation-chip, cellular response to heat
- RPL4A (YBR031W), 60S ribosomal protein uL4 RPL4A: chromatin immunoprecipitation-chip, cellular response to heat
- RPS11B (YBR048W), 40S ribosomal protein uS17 RPS11B: chromatin immunoprecipitation-chip, cellular response to heat
- MUM2 (YBR057C), Mum2p: chromatin immunoprecipitation-chip
- TRM7 (YBR061C), tRNA methyltransferase TRM7: chromatin immunoprecipitation-chip, cellular response to heat
- NRG2 (YBR066C), Nrg2p: chromatin immunoprecipitation-chip, cellular response to heat
- RFC5 (YBR087W), replication factor C subunit 5: chromatin immunoprecipitation-chip, cellular response to heat
- VPS15 (YBR097W), ubiquitin-binding serine/threonine protein kinase VPS15: chromatin immunoprecipitation-chip, cellular response to heat
- FZO1 (YBR179C), mitofusin: chromatin immunoprecipitation-chip, cellular response to heat
- RRT2 (YBR246W), diphthamide synthase: chromatin immunoprecipitation-chip, cellular response to heat
- PHO89 (YBR296C), Pho89p: chromatin immunoprecipitation-chip, cellular response to heat
- MAL31 (YBR298C), maltose permease: chromatin immunoprecipitation-chip, cellular response to heat
- HIS4 (YCL030C), trifunctional histidinol dehydrogenase/phosphoribosyl-AMP cyclohydrolase/phosphoribosyl-ATP diphosphatase: chromatin immunoprecipitation-chip, cellular response to heat
- CTO1 (YCR015C), Cto1p: chromatin immunoprecipitation-chip, cellular response to heat
- ELO2 (YCR034W), fatty acid elongase ELO2: chromatin immunoprecipitation-chip, cellular response to heat
- CPR4 (YCR069W), peptidylprolyl isomerase family protein CPR4: chromatin immunoprecipitation-chip, cellular response to heat
- SRB8 (YCR081W), Srb8p: chromatin immunoprecipitation-chip, cellular response to heat
- CDC39 (YCR093W), CCR4-NOT core subunit CDC39: chromatin immunoprecipitation-chip, cellular response to heat
- CDC50 (YCR094W), aminophospholipid translocase regulatory protein CDC50: chromatin immunoprecipitation-chip, cellular response to heat
- EMA35 (YCR100C), Ema35p: chromatin immunoprecipitation-chip, cellular response to heat
- RAM1 (YDL090C), protein farnesyltransferase: chromatin immunoprecipitation-chip, cellular response to heat
- TRM3 (YDL112W), tRNA (guanosine(18)-2'-O)-methyltransferase: chromatin immunoprecipitation-chip, cellular response to heat
- HNT1 (YDL125C), adenosine 5'-monophosphoramidase: chromatin immunoprecipitation-chip, cellular response to heat
- LYS21 (YDL131W), homocitrate synthase LYS21: chromatin immunoprecipitation-chip, cellular response to heat
- CLB3 (YDL155W), B-type cyclin CLB3: chromatin immunoprecipitation-chip, cellular response to heat
- DHH1 (YDL160C), DExD/H-box ATP-dependent RNA helicase DHH1: chromatin immunoprecipitation-chip, cellular response to heat
- NRP1 (YDL167C), Nrp1p: chromatin immunoprecipitation-chip, cellular response to heat
- WHI4 (YDL224C), Whi4p: chromatin immunoprecipitation-chip
- HEM13 (YDR044W), coproporphyrinogen oxidase: chromatin immunoprecipitation-chip, cellular response to heat
- MRX14 (YDR115W), mitochondrial 54S ribosomal protein bL34m MRX14: chromatin immunoprecipitation-chip, cellular response to heat
- KIN1 (YDR122W), serine/threonine protein kinase KIN1: chromatin immunoprecipitation-chip, cellular response to heat
- NBP2 (YDR162C), adaptor protein NBP2: chromatin immunoprecipitation-chip, cellular response to heat
- NGG1 (YDR176W), histone acetyltransferase NGG1: chromatin immunoprecipitation-chip, cellular response to heat
- CPP2 (YDR210W), cysteine-rich palmitoylated domain-containing protein CPP2: chromatin immunoprecipitation-chip, cellular response to heat
- SEC26 (YDR238C), coatomer subunit beta: chromatin immunoprecipitation-chip, cellular response to heat
- YAP6 (YDR259C), Yap6p: chromatin immunoprecipitation-chip, cellular response to heat
- NSE3 (YDR288W), Smc5-Smc6 complex subunit NSE3: chromatin immunoprecipitation-chip, cellular response to heat
- SSD1 (YDR293C), mRNA-binding translational repressor SSD1: chromatin immunoprecipitation-chip, cellular response to heat
- GIC2 (YDR309C), Gic2p: chromatin immunoprecipitation-chip, cellular response to heat
- RAD34 (YDR314C), Rad34p: chromatin immunoprecipitation-chip, cellular response to heat
- SWA2 (YDR320C), auxilin-like protein SWA2: chromatin immunoprecipitation-chip, cellular response to heat
- YDR338C, uncharacterized protein: chromatin immunoprecipitation-chip, cellular response to heat
- SXM1 (YDR395W), Sxm1p: chromatin immunoprecipitation-chip, cellular response to heat
- THI74 (YDR438W), Thi74p: chromatin immunoprecipitation-chip, cellular response to heat
- YHP1 (YDR451C), Yhp1p: chromatin immunoprecipitation-chip, cellular response to heat
- GIN4 (YDR507C), protein kinase GIN4: chromatin immunoprecipitation-chip, cellular response to heat
- RPL12A (YEL054C), 60S ribosomal protein uL11 RPL12A: chromatin immunoprecipitation-chip, cellular response to heat
- RMD6 (YEL072W), Rmd6p: chromatin immunoprecipitation-chip, cellular response to heat
- HOM3 (YER052C), aspartate kinase: chromatin immunoprecipitation-chip, cellular response to heat
- AIM11 (YER093C-A), Aim11p: chromatin immunoprecipitation-chip, cellular response to heat
- FTR1 (YER145C), high-affinity iron permease FTR1: chromatin immunoprecipitation-chip, cellular response to heat
- BLM10 (YFL007W), proteasome activator BLM10: chromatin immunoprecipitation-chip, cellular response to heat
- AUA1 (YFL010W-A), Aua1p: chromatin immunoprecipitation-chip, cellular response to heat
- GYP8 (YFL027C), GTPase-activating protein GYP8: chromatin immunoprecipitation-chip, cellular response to heat
- RPN11 (YFR004W), proteasome regulatory particle lid subunit RPN11: chromatin immunoprecipitation-chip, cellular response to heat
- PHO4 (YFR034C), phosphate-sensing transcription factor PHO4: chromatin immunoprecipitation-chip, cellular response to heat
- YFR057W, uncharacterized protein: chromatin immunoprecipitation-chip, cellular response to heat
- HEM2 (YGL040C), porphobilinogen synthase HEM2: chromatin immunoprecipitation-chip, cellular response to heat
- RAD6 (YGL058W), E2 ubiquitin-conjugating protein RAD6: chromatin immunoprecipitation-chip, cellular response to heat
- PKP2 (YGL059W), protein kinase PKP2: chromatin immunoprecipitation-chip, cellular response to heat
- PAN2 (YGL094C), poly(A)-specific ribonuclease: chromatin immunoprecipitation-chip, cellular response to heat
- RPL28 (YGL103W), 60S ribosomal protein uL15 RPL28: chromatin immunoprecipitation-chip
- VPS73 (YGL104C), putative sugar transporter: chromatin immunoprecipitation-chip
- ARC1 (YGL105W), Arc1p: chromatin immunoprecipitation-chip, cellular response to heat
- NSA1 (YGL111W), ribosome biosynthesis protein NSA1: chromatin immunoprecipitation-chip, cellular response to heat
- STR3 (YGL184C), cystathionine beta-lyase STR3: chromatin immunoprecipitation-chip, cellular response to heat
- YGL188C-A, uncharacterized protein: chromatin immunoprecipitation-chip, cellular response to heat
- SHE10 (YGL228W), She10p: chromatin immunoprecipitation-chip, cellular response to heat
- YGR016W, uncharacterized protein: chromatin immunoprecipitation-chip, cellular response to heat
- POP6 (YGR030C), ribonuclease P/MRP protein subunit POP6: chromatin immunoprecipitation-chip, cellular response to heat
- SCM4 (YGR049W), Scm4p: chromatin immunoprecipitation-chip, cellular response to heat
- MUP1 (YGR055W), Mup1p: chromatin immunoprecipitation-chip, cellular response to heat
- YGR121W-A, uncharacterized protein: chromatin immunoprecipitation-chip, cellular response to heat
- PHB1 (YGR132C), prohibitin subunit PHB1: chromatin immunoprecipitation-chip, cellular response to heat
- SKN1 (YGR143W), beta-glucan synthesis-associated protein SKN1: chromatin immunoprecipitation-chip, cellular response to heat
- RPL24B (YGR148C), 60S ribosomal protein eL24 RPL24B: chromatin immunoprecipitation-chip
- GPC1 (YGR149W), glycerophosphocholine acyltransferase: chromatin immunoprecipitation-chip
- UBR1 (YGR184C), E3 ubiquitin-protein ligase UBR1: chromatin immunoprecipitation-chip, cellular response to heat
- TYS1 (YGR185C), tyrosine--tRNA ligase TYS1: chromatin immunoprecipitation-chip, cellular response to heat
- HGH1 (YGR187C), Hgh1p: chromatin immunoprecipitation-chip
- PET54 (YGR222W), Pet54p: chromatin immunoprecipitation-chip, cellular response to heat
- PHO81 (YGR233C), Pho81p: chromatin immunoprecipitation-chip, cellular response to heat
- ERV29 (YGR284C), protein ERV29: chromatin immunoprecipitation-chip, cellular response to heat
- RPL8A (YHL033C), 60S ribosomal protein eL8 RPL8A: chromatin immunoprecipitation-chip, cellular response to heat
- YHR007C-A, uncharacterized protein: chromatin immunoprecipitation-chip, cellular response to heat
- ARD1 (YHR013C), peptide alpha-N-acetyltransferase complex A subunit ARD1: chromatin immunoprecipitation-chip, cellular response to heat
- MAS2 (YHR024C), mitochondrial-processing protease subunit alpha: chromatin immunoprecipitation-chip, cellular response to heat
- THR1 (YHR025W), homoserine kinase: chromatin immunoprecipitation-chip, cellular response to heat
- VMA16 (YHR026W), H(+)-transporting V0 sector ATPase subunit c'': chromatin immunoprecipitation-chip, cellular response to heat
- BRL1 (YHR036W), Brl1p: chromatin immunoprecipitation-chip
- FSH1 (YHR049W), putative serine hydrolase: chromatin immunoprecipitation-chip, cellular response to heat
- LRP1 (YHR081W), Lrp1p: chromatin immunoprecipitation-chip, cellular response to heat
- YHR086W-A, uncharacterized protein: chromatin immunoprecipitation-chip
- RTC3 (YHR087W), Rtc3p: chromatin immunoprecipitation-chip
- SFB3 (YHR098C), Sfb3p: chromatin immunoprecipitation-chip, cellular response to heat
- YPT35 (YHR105W), Ypt35p: chromatin immunoprecipitation-chip, cellular response to heat
- SPL2 (YHR136C), Spl2p: microarray RNA expression level
- PEX28 (YHR150W), Pex28p: chromatin immunoprecipitation-chip, cellular response to heat
- SPO16 (YHR153C), Spo16p: chromatin immunoprecipitation-chip, cellular response to heat
- NMD3 (YHR170W), ribosome-binding protein NMD3: chromatin immunoprecipitation-chip, cellular response to heat
- SPC97 (YHR172W), gamma-tubulin-complex subunit SPC97: chromatin immunoprecipitation-chip, cellular response to heat
- RPN10 (YHR200W), proteasome regulatory particle base subunit RPN10: chromatin immunoprecipitation-chip, cellular response to heat
- RPS4B (YHR203C), 40S ribosomal protein eS4 RPS4B: chromatin immunoprecipitation-chip, cellular response to heat
- RPL2B (YIL018W), 60S ribosomal protein uL2 RPL2B: chromatin immunoprecipitation-chip
- YIL046W-A, uncharacterized protein: chromatin immunoprecipitation-chip, cellular response to heat
- NEO1 (YIL048W), aminophospholipid-translocating P4-type ATPase NEO1: chromatin immunoprecipitation-chip, cellular response to heat
- RPL34B (YIL052C), 60S ribosomal protein eL34 RPL34B: chromatin immunoprecipitation-chip, cellular response to heat
- GPP1 (YIL053W), glycerol-1-phosphatase GPP1: chromatin immunoprecipitation-chip, cellular response to heat
- MET18 (YIL128W), Met18p: chromatin immunoprecipitation-chip, cellular response to heat
- RPL16A (YIL133C), 60S ribosomal protein uL13 RPL16A: chromatin immunoprecipitation-chip
- RPL40A (YIL148W), ubiquitin-60S ribosomal protein eL40 RPL40A fusion protein: chromatin immunoprecipitation-chip, cellular response to heat
- MPS3 (YJL019W), Mps3p: chromatin immunoprecipitation-chip, cellular response to heat
- RNR2 (YJL026W), ribonucleotide-diphosphate reductase subunit RNR2: chromatin immunoprecipitation-chip, cellular response to heat
- MHP1 (YJL042W), Mhp1p: chromatin immunoprecipitation-chip
- TIM54 (YJL054W), Tim22-complex subunit TIM54: chromatin immunoprecipitation-chip, cellular response to heat
- COA3 (YJL062W-A), Coa3p: chromatin immunoprecipitation-chip, cellular response to heat
- VPS55 (YJR044C), Vps55p: chromatin immunoprecipitation-chip
- EMC2 (YJR088C), Emc2p: chromatin immunoprecipitation-chip, cellular response to heat
- STE24 (YJR117W), zinc metalloprotease: chromatin immunoprecipitation-chip, cellular response to heat
- ILM1 (YJR118C), Ilm1p: chromatin immunoprecipitation-chip, cellular response to heat
- MET5 (YJR137C), sulfite reductase (NADPH) subunit beta: chromatin immunoprecipitation-chip, cellular response to heat
- IML1 (YJR138W), GTPase-activating protein IML1: chromatin immunoprecipitation-chip, cellular response to heat
- UFD4 (YKL010C), putative ubiquitin-protein ligase UFD4: chromatin immunoprecipitation-chip, cellular response to heat
- MAE1 (YKL029C), malate dehydrogenase (oxaloacetate-decarboxylating): chromatin immunoprecipitation-chip, cellular response to heat
- RGT1 (YKL038W), Rgt1p: chromatin immunoprecipitation-chip, cellular response to heat
- DCW1 (YKL046C), putative mannan endo-1,6-alpha-mannosidase: chromatin immunoprecipitation-chip, cellular response to heat
- NUP100 (YKL068W), FG-nucleoporin NUP100: chromatin immunoprecipitation-chip, cellular response to heat
- PGM1 (YKL127W), phosphoglucomutase PGM1: chromatin immunoprecipitation-chip, cellular response to heat
- SPE1 (YKL184W), ornithine decarboxylase SPE1: chromatin immunoprecipitation-chip, cellular response to heat
- HYM1 (YKL189W), Hym1p: chromatin immunoprecipitation-chip, cellular response to heat
- DPH2 (YKL191W), 2-(3-amino-3-carboxypropyl)histidine synthase: chromatin immunoprecipitation-chip, cellular response to heat
- YKT6 (YKL196C), palmitoyltransferase YKT6: chromatin immunoprecipitation-chip, cellular response to heat
- EMC3 (YKL207W), ER membrane complex subunit EMC3: chromatin immunoprecipitation-chip, cellular response to heat
- VPS1 (YKR001C), dynamin-like GTPase VPS1: chromatin immunoprecipitation-chip, cellular response to heat
- DAL80 (YKR034W), Dal80p: chromatin immunoprecipitation-chip, cellular response to heat
- PLN1 (YKR046C), Pln1p: chromatin immunoprecipitation-chip, cellular response to heat
- AIM29 (YKR074W), Aim29p: chromatin immunoprecipitation-chip, cellular response to heat
- LMO1 (YLL007C), Lmo1p: microarray RNA expression level
- IRC19 (YLL033W), Irc19p: chromatin immunoprecipitation-chip, cellular response to heat
- THI73 (YLR004C), Thi73p: chromatin immunoprecipitation-chip, cellular response to heat
- RLP24 (YLR009W), ATPase-activating ribosome biosynthesis protein: chromatin immunoprecipitation-chip, cellular response to heat
- LOT6 (YLR011W), flavin-dependent quinone reductase: chromatin immunoprecipitation-chip, cellular response to heat
- CLF1 (YLR117C), Clf1p: chromatin immunoprecipitation-chip, cellular response to heat
- APC2 (YLR127C), anaphase promoting complex subunit 2: chromatin immunoprecipitation-chip, cellular response to heat
- CRR1 (YLR213C), putative glycosylase: chromatin immunoprecipitation-chip, cellular response to heat
- FRE1 (YLR214W), ferric/cupric-chelate reductase: chromatin immunoprecipitation-chip, cellular response to heat; microarray RNA expression level
- SPO77 (YLR341W), Spo77p: chromatin immunoprecipitation-chip, cellular response to heat
- LUG1 (YLR352W), Lug1p: chromatin immunoprecipitation-chip, cellular response to heat
- CSR1 (YLR380W), Csr1p: chromatin immunoprecipitation-chip, cellular response to heat
- DUS3 (YLR401C), tRNA dihydrouridine synthase DUS3: chromatin immunoprecipitation-chip, cellular response to heat
- TUS1 (YLR425W), Rho family guanine nucleotide exchange factor TUS1: chromatin immunoprecipitation-chip, cellular response to heat
- YOX1 (YML027W), Yox1p: chromatin immunoprecipitation-chip, cellular response to heat
- PIF1 (YML061C), DNA helicase PIF1: chromatin immunoprecipitation-chip, cellular response to heat
- COG8 (YML071C), Golgi transport complex subunit COG8: chromatin immunoprecipitation-chip, cellular response to heat
- WAR1 (YML076C), War1p: chromatin immunoprecipitation-chip, cellular response to heat
- PML39 (YML107C), Pml39p: microarray RNA expression level
- PLB2 (YMR006C), lysophospholipase: chromatin immunoprecipitation-chip, cellular response to heat
- ERG5 (YMR015C), C-22 sterol desaturase: chromatin immunoprecipitation-chip, cellular response to heat
- DPI35 (YMR130W), Dpi35p: chromatin immunoprecipitation-chip, cellular response to heat
- SPT21 (YMR179W), Spt21p: chromatin immunoprecipitation-chip, cellular response to heat
- GYL1 (YMR192W), Gyl1p: chromatin immunoprecipitation-chip, cellular response to heat
- MGL2 (YMR210W), putative carboxylic ester hydrolase: chromatin immunoprecipitation-chip, cellular response to heat
- RPL20A (YMR242C), 60S ribosomal protein eL20 RPL20A: chromatin immunoprecipitation-chip, cellular response to heat
- DSK2 (YMR276W), ubiquitin domain-containing protein DSK2: chromatin immunoprecipitation-chip, cellular response to heat
- PYP1 (YNL010W), putative phosphoric monoester hydrolase: chromatin immunoprecipitation-chip, cellular response to heat
- MTQ1 (YNL063W), S-adenosylmethionine-dependent methyltransferase: chromatin immunoprecipitation-chip, cellular response to heat
- TCB2 (YNL087W), tricalbin: chromatin immunoprecipitation-chip, cellular response to heat
- MRPL19 (YNL185C), mitochondrial 54S ribosomal protein uL11m MRPL19: chromatin immunoprecipitation-chip, cellular response to heat
- SPS18 (YNL204C), Sps18p: chromatin immunoprecipitation-chip, cellular response to heat
- RRG9 (YNL213C), mitochondrial ribosome assembly protein RRG9: chromatin immunoprecipitation-chip, cellular response to heat
- POL2 (YNL262W), DNA polymerase epsilon catalytic subunit: chromatin immunoprecipitation-chip, cellular response to heat
- TOF1 (YNL273W), Tof1p: chromatin immunoprecipitation-chip, cellular response to heat
- HCH1 (YNL281W), Hch1p: chromatin immunoprecipitation-chip, cellular response to heat
- EGT2 (YNL327W), Egt2p: chromatin immunoprecipitation-chip, cellular response to heat
- AGA1 (YNR044W), Aga1p: chromatin immunoprecipitation-chip, cellular response to heat
- TRM112 (YNR046W), RNA methylation protein TRM112: chromatin immunoprecipitation-chip, cellular response to heat
- AIF1 (YNR074C), Aif1p: chromatin immunoprecipitation-chip, cellular response to heat
- IFM1 (YOL023W), translation initiation factor 2: chromatin immunoprecipitation-chip, cellular response to heat
- CRT10 (YOL063C), Crt10p: chromatin immunoprecipitation-chip, cellular response to heat
- WSC3 (YOL105C), Wsc3p: microarray RNA expression level
- RPS19A (YOL121C), 40S ribosomal protein eS19 RPS19A: chromatin immunoprecipitation-chip, cellular response to heat
- ALR1 (YOL130W), Mg(2+) transporter ALR1: chromatin immunoprecipitation-chip, cellular response to heat
- IRC23 (YOR044W), Irc23p: chromatin immunoprecipitation-chip, cellular response to heat
- RPL3 (YOR063W), 60S ribosomal protein uL3 RPL3: chromatin immunoprecipitation-chip, cellular response to heat
- RPS7A (YOR096W), 40S ribosomal protein eS7 RPS7A: chromatin immunoprecipitation-chip, cellular response to heat
- INP53 (YOR109W), phosphatidylinositol-3-/phosphoinositide 5-phosphatase INP53: chromatin immunoprecipitation-chip, cellular response to heat
- CEX1 (YOR112W), COPI-interacting protein CEX1: chromatin immunoprecipitation-chip, cellular response to heat
- TRS33 (YOR115C), Trs33p: chromatin immunoprecipitation-chip, cellular response to heat
- LEO1 (YOR123C), Paf1-complex subunit LEO1: chromatin immunoprecipitation-chip, cellular response to heat
- PNO1 (YOR145C), Pno1p: chromatin immunoprecipitation-chip, cellular response to heat
- SWT1 (YOR166C), mRNA-processing endoribonuclease: chromatin immunoprecipitation-chip, cellular response to heat
- LAS17 (YOR181W), actin-binding protein LAS17: chromatin immunoprecipitation-chip, cellular response to heat
- GPN2 (YOR262W), GTPase GPN2: chromatin immunoprecipitation-chip, cellular response to heat
- YOR268C, uncharacterized protein: chromatin immunoprecipitation-chip, cellular response to heat
- RIM20 (YOR275C), Rim20p: chromatin immunoprecipitation-chip, cellular response to heat
- RRS1 (YOR294W), ribosome biogenesis protein RRS1: chromatin immunoprecipitation-chip, cellular response to heat
- MRS2 (YOR334W), Mrs2p: chromatin immunoprecipitation-chip, cellular response to heat
- ALA1 (YOR335C), alanine--tRNA ligase: chromatin immunoprecipitation-chip, cellular response to heat
- FIT3 (YOR383C), Fit3p: microarray RNA expression level
- CIP1 (YPL014W), Cip1p: chromatin immunoprecipitation-chip, cellular response to heat
- HST2 (YPL015C), histone deacetylase HST2: chromatin immunoprecipitation-chip, cellular response to heat
- IRC15 (YPL017C), Irc15p: chromatin immunoprecipitation-chip, cellular response to heat
- SVL3 (YPL032C), Svl3p: chromatin immunoprecipitation-chip, cellular response to heat
- YPL038W-A, uncharacterized protein: chromatin immunoprecipitation-chip, cellular response to heat
- RPS6A (YPL090C), 40S ribosomal protein eS6 RPS6A: chromatin immunoprecipitation-chip, cellular response to heat; chromatin immunoprecipitation-chip
- SSU1 (YPL092W), Ssu1p: chromatin immunoprecipitation-chip, cellular response to heat
- HOS3 (YPL116W), histone deacetylase: chromatin immunoprecipitation-chip, cellular response to heat
- NAN1 (YPL126W), Nan1p: chromatin immunoprecipitation-chip, cellular response to heat
- PRP46 (YPL151C), mRNA splicing protein PRP46: chromatin immunoprecipitation-chip, cellular response to heat
- NIP100 (YPL174C), Nip100p: chromatin immunoprecipitation-chip, cellular response to heat
- RPL7B (YPL198W), 60S ribosomal protein uL30 RPL7B: chromatin immunoprecipitation-chip, cellular response to heat
- PGC1 (YPL206C), phosphatidylglycerol phospholipase: chromatin immunoprecipitation-chip, cellular response to heat
- CBP3 (YPL215W), Cbp3p: chromatin immunoprecipitation-chip, cellular response to heat
- SRP68 (YPL243W), signal recognition particle subunit SRP68: chromatin immunoprecipitation-chip, cellular response to heat
- HUT1 (YPL244C), UDP-galactose transporter HUT1: chromatin immunoprecipitation-chip, cellular response to heat
- YMC1 (YPR058W), organic acid transporter: chromatin immunoprecipitation-chip, cellular response to heat
- SNT309 (YPR101W), Snt309p: chromatin immunoprecipitation-chip, cellular response to heat
- YLH47 (YPR125W), Ylh47p: chromatin immunoprecipitation-chip, cellular response to heat
- YPR148C, uncharacterized protein: chromatin immunoprecipitation-chip, cellular response to heat

Regulator gene: YIR018W, Yap5p
